# hsa-miR-4639-5p

Organism: Homo sapiens
Source: miRTarBase
Content: experimentally tested microRNA to target interactions; genes are those of the organism named

Weak evidence from HITS-CLIP, PMID 19536157 (3):
- VCPIP1 (valosin containing protein interacting protein 1)
- ZNF160 (zinc finger protein 160)
- FAM91A1 (family with sequence similarity 91 member A1)

Weak evidence from HITS-CLIP, PMID 21572407 (1):
- KCNB1 (potassium voltage-gated channel subfamily B member 1)

Weak evidence from HITS-CLIP, PMID 23313552 (3):
- RUNX1 (RUNX family transcription factor 1)
- SLC6A8 (solute carrier family 6 member 8)
- YAP1 (Yes1 associated transcriptional regulator)

Weak evidence from HITS-CLIP, PMID 23824327 (9):
PATJ, RASAL2, SPPL3, FOXP1, CCDC117, ZNF37A, GPX6, SMU1, WNK1

Weak evidence from PAR-CLIP, HITS-CLIP, PMID 21572407 (1):
KLHL21

Weak evidence from PAR-CLIP, PMID 20371350 (6):
TXNIP, SHOC2, PSAT1, PTP4A1, NACC2, FZR1

Weak evidence from PAR-CLIP, PMID 21572407 (9):
ABHD13 ENPP5 GAS1 IGF2BP1 SEC63 SLC1A5 SYNM ZNF652 ZNF678

Weak evidence from PAR-CLIP, PMID 22012620 (15):
CALM1, CCDC169, ELAVL2, ETNK1, GPR180, HEPHL1, IFNGR2, MAP4K5, PALS1, SF3B1, SLC18A2, SPIN4, SPTLC2, UBE2E3, ZBTB5

Weak evidence from PAR-CLIP, PMID 22100165 (1):
ARSK

Weak evidence from PAR-CLIP, PMID 22291592 (2):
CLXN, ZBED3

Weak evidence from PAR-CLIP, PMID 23446348 (3):
- CEBPG (CCAAT enhancer binding protein gamma)
- FZD9 (frizzled class receptor 9)
- PDPK1 (3-phosphoinositide dependent protein kinase 1)

Weak evidence from PAR-CLIP, PMID 23592263 (9):
- DUSP2 (dual specificity phosphatase 2)
- EDARADD (EDAR associated via death domain)
- FBXW7 (F-box and WD repeat domain containing 7)
- KLF3 (KLF transcription factor 3)
- NARS1 (asparaginyl-tRNA synthetase 1)
- SGK1 (serum/glucocorticoid regulated kinase 1)
- SLC38A1 (solute carrier family 38 member 1)
- TENT4A (terminal nucleotidyltransferase 4A)
- ZNF460 (zinc finger protein 460)

Weak evidence from PAR-CLIP, PMID 24398324 (1):
ZDHHC21
